Ligand: UCB-9260
Type: synthetic organic

Targets:
- tumour necrosis factor shed form (inhibitor, binding; pKd 7.9; human; PMID 34214508)
- tumour necrosis factor shed form (inhibitor, binding; pIC50 6.7; human; PMID 34214508)